Candidate Homo sapiens genes, from OCR of the figure and alias matching: PGAM1, PGAM2, PAEP, PREP, PTPN22, APRT, MFAP1, ATP8A2, LDHA, LDHB, LDHC, LCT

Caption: The glycolytic metabolic pathway of Entamoeba histolytica drives the conversion of glucose into energy and essential biomolecules. 3-phosphoglycerate mutase (PGAM), enolase (ENO), and pyruvate phosphate dikinase (PPDK) are the three enzymes involved in the metabolic pathway. Red arrows indicate retroinhibition of PGAM and ENO enzymes by 3PG and PPi
Paper: Metabolic Fluxes Using Deep Learning Based on Enzyme Variations: Application to Glycolysis in Entamoeba histolytica. Freddy Oulia, et al. Int J Mol Sci. 2024 Dec;25(24). PMC11676880, F1
Pathway figure: Glycolytic metabolic pathway of Entamoeba histolytica drives the conversion of glucose into energy and essential biomolecules
